Reactions and enzymes of one metabolic pathway
1. (2E,6E)-farnesyl diphosphate + isopentenyl diphosphate = diphosphate + geranylgeranyl diphosphate
   enzyme:  (EC 2.5.1); geranylgeranyl diphosphate synthase (EC 2.5.1.29) [Homo sapiens GGPS1; Mus musculus Ggps1; Saccharomyces cerevisiae S288C BTS1; Arabidopsis thaliana GGPPS1, GGPPS2, GGPP3, GGPP4, GGPP6, At2g18620, At3g14510, GGPPS9, At3g20160, At3g29430, At3g32040, SPS1]
   note: natural substrates
   ids: KEGG R02061,R05555; MetaCyc FARNESYLTRANSTRANSFERASE-RXN,RXN0-5180; SABIO-RK 2078; BRENDA BR47565
2. fusicocca-2,10(14)-diene + reduced [NADPH-hemoprotein reductase] + dioxygen = fusicocca-2,10(14)-diene-8beta-ol + oxidized [NADPH-hemoprotein reductase] + H2O
   enzyme:  (EC 1.14.14)
   note: natural substrates, generic, protein
   ids: MetaCyc RXN-15591
3. fusicocca-2,10(14)-diene-8beta-ol + reduced [NADPH-hemoprotein reductase] + dioxygen = fusicocca-2,10(14)-diene-8beta,16-diol + oxidized [NADPH-hemoprotein reductase] + H2O
   enzyme:  (EC 1.14.14)
   note: natural substrates, generic, protein
   ids: MetaCyc RXN-15592
4. fusicocca-2,10(14)-diene-8beta,16-diol + 2-oxoglutarate + dioxygen = fusicocca-1,10(14)-diene-3,8beta,16-triol + succinate + CO2
   enzyme:  (EC 1.14.11)
   note: natural substrates
   ids: MetaCyc RXN-15593
5. S-adenosyl-L-methionine + fusicocca-1,10(14)-diene-3,8beta,16-triol = fusicocca-1,10(14)-diene-16-(hydroxymethyl)-3,8beta-diol + S-adenosyl-L-homocysteine + H+
   enzyme:  (EC 2.1.1)
   note: natural substrates
   ids: MetaCyc RXN-15594
6. geranylgeranyl diphosphate = fusicocca-2,10(14)-diene + diphosphate
   enzyme: fusicocca-2,10(14)-diene synthase (EC 4.2.3.43)
   note: natural substrates
   ids: KEGG R09123; MetaCyc RXN-10632; BRENDA BR49050
7. fusicocca-1,10(14)-diene-16-(hydroxymethyl)-3,8beta-diol = brassicicene C
   enzyme: no enzyme assigned
   note: natural substrates
   ids: MetaCyc RXN-15595
Gene names in square brackets are Swiss-Prot proteins with that EC number.

Pathway: brassicicene C biosynthesis (MetaCyc pathway; reactions matched in BKMS-react)